Apoptotic pathways leading to caspase activation, loss of plasma membrane lipid asymmetry, and sphingomyelin hydrolysis
Apoptosis and Sphingomyelin Hydrolysis. Douglas R. Green. J Cell Biol. 2000 Jul 10;150(1):5-8. PMC2185551, Figure 1

Apoptotic pathways leading to caspase activation, loss of plasma membrane lipid asymmetry, and sphingomyelin hydrolysis. Two pathways for apoptosis are shown. In Pathway 1, activation of death receptors, such as Fas/CD95, recruits a complex composed of adapter molecules (FADD) and the proform of an initiator caspase. This activates the caspase, which in turn cleaves and activates executioner caspases. These, or possibly the initiator caspase itself (see text) trigger scrambling of the plasma membrane via an unknown mechanism. This brings sphingomyelin to the inner leaflet, where it is hydrolyzed by sphingomyelinases in the cell. This results in ceramide generation and in a loss of sphingomyelin from the membrane. The latter, in turn, causes a loss of cholesterol, which alters plasma membrane fluidity. Ceramide may also perform signaling functions, although the importance of this aspect is untested. In Pathway 2, cellular stress (or other proapoptotic signals) trigger proapoptotic Bcl-2 family members to target mitochondria and cause the release of cytochrome c. The latter catalyzes the activation of adapter molecules (Apaf-1) which recruit and activate initiator caspases. These, in turn, cleave and activate executioner caspases. Again, the caspases trigger lipid scrambling, sphingomyelin internalization and hydrolysis, and the resultant membrane changes.
